5-OH,11-O-hydrophenanthrene
Homo sapiens, Comparative Toxicogenomics Database, MeSH C476200

5-OH,11-O-hydrophenanthrene results in increased expression of mRNA:
- RXRG (PMID 12766334)
